MNXR132847: phosphoinositide phospholipase C

Reaction: 1D-myo-inositol 1,4,5-trisphosphate (MNXM1103971) = 1D-myo-inositol 1,2-cyclic phosphate (MNXM2910) + H2O (WATER)
Not balanced or not checked.
Compounds:
- 1D-myo-inositol 1,4,5-trisphosphate (MNXM1103971; chebi:203600), C6H9O15P3, charge -6, SMILES O=P([O-])([O-])O[C@@H]1[C@H](O)[C@H](O)[C@@H](OP(=O)([O-])[O-])[C@H](OP(=O)([O-])[O-])[C@H]1O
- 1D-myo-inositol 1,2-cyclic phosphate (MNXM2910; chebi:58484), C6H10O8P, charge -1, SMILES O=P1([O-])O[C@@H]2[C@H](O)[C@@H](O)[C@H](O)[C@@H](O)[C@@H]2O1
- H2O (WATER; mnx:WATER), H2O, charge 0, SMILES [H]O[H]
EC numbers: 3.1.4.11 (phosphoinositide phospholipase C)

The same reaction in each source database:
- SABIO-RK 6649: H2O + D-myo-Inositol 1,2-cyclic phosphate = D-myo-Inositol 1,4,5-trisphosphate
